MNXR114477: reaction in the MetaNetX namespace

Reaction: Reduced acceptor (MNXM1102419) + 4-(6-hydroxypyridin-3-yl)-4-oxobutanoate (MNXM8191) = Acceptor (MNXM8975) + 4-oxo-4-(pyridin-3-yl)butanoate (MNXM97045) + H2O (WATER)
Not balanced or not checked.
Compounds:
- Reduced acceptor (MNXM1102419; keggC:C00030)
- 4-(6-hydroxypyridin-3-yl)-4-oxobutanoate (MNXM8191; chebi:66893), C9H8NO4, charge -1, SMILES O=C([O-])CCC(=O)C1=CN=C(O)C=C1
- Acceptor (MNXM8975; keggC:C00028)
- 4-oxo-4-(pyridin-3-yl)butanoate (MNXM97045; chebi:66942), C9H8NO3, charge -1, SMILES O=C([O-])CCC(=O)C1=CN=CC=C1
- H2O (WATER; mnx:WATER), H2O, charge 0, SMILES [H]O[H]
EC numbers: 1.5.99.-

The same reaction in each source database:
- KEGG R11179: 3-Succinoylpyridine + H2O + Acceptor <=> 6-Hydroxy-3-succinoylpyridine + Reduced acceptor
